Increase in reactive oxygen species leading to growth inhibition via lipid peroxidation and cell death
Adverse outcome pathway 331, AOP-Wiki. Short name: ROS leading to growth inhibition via LPO and cell death
OECD status: Under Development

Abstract:
This adverse outcome pathway (AOP 331) describes a linear route by which increased reactive oxygen species (ROS) can lead to decreased organismal growth through lipid peroxidation-mediated mitochondrial bioenergetic impairment and increased cell injury/death. In this AOP, increased ROS is treated operationally as the molecular initiating event because it represents the earliest common measurable redox perturbation shared by many chemical and non-chemical stressors within the broader ROS-growth AOP network. Increased ROS leads to oxidative stress, which promotes lipid peroxidation. Oxidative damage to membrane lipids can impair mitochondrial membrane integrity and coupling of oxidative phosphorylation (OXPHOS). Decreased OXPHOS coupling reduces ATP production, and insufficient ATP availability can compromise membrane homeostasis, ion transport, biosynthesis, stress-response capacity, and execution of regulated cell death pathways, ultimately resulting in increased cell injury/death. Increased loss of viable cells, particularly in developing, growing, or regenerating tissues and organisms, can contribute to decreased growth.
AOP 331 reuses and connects established AOP-Wiki components from several AOP contexts. The upstream ROS and oxidative stress segment is associated with AOP 478, in which deposition of energy leads to oxidative stress through increased free radical generation (AOP-Wiki, 2026a). The lipid peroxidation and mitochondrial bioenergetic segment is connected to the oxidative stress and mitochondrial impairment logic represented in the broader ROS-growth AOP network, while the KER from decreased coupling of OXPHOS to decreased ATP pool is directly associated with AOP 263, an OECD-published AOP that causally links uncoupling of OXPHOS to growth inhibition through ATP depletion and decreased cell proliferation (AOP-Wiki, 2026b; OECD, 2022; Song and Villeneuve, 2021). AOP 331 differs from AOP 326 by routing ATP depletion through increased cell injury/death rather than decreased cell proliferation. This terminal cellular injury module is supported by reuse of the broadly shared AOP-Wiki KE 'Increase, Cell injury/death' and by its occurrence in several AOPs, including AOPs 12, 13, 17, 38, and 48, where cell injury/death is used as an intermediate or downstream KE in neurotoxicity, oxidative stress, fibrosis, and excitotoxicity contexts (AOP-Wiki, 2026c-g). The AOP is relevant to environmental and human health contexts because ROS production, lipid peroxidation, mitochondrial ATP production, cell viability, and growth are conserved biological processes. It can support mechanistic interpretation of oxidative stress-mediated growth impairment, assay selection, chemical prioritization, integrated approaches to testing and assessment (IATA), and quantitative AOP development for oxidative and mitochondrial toxicity.
Acknowledgement
This project was funded by the Research Council of Norway (RCN), grant no. RCN-315929 “EXPECT: In silico and experimental screening platform for characterizing environmental impact of industry development in the Arctic” (https://www.niva.no/en/projects/expect), the European Partnership for the Assessment of Risks from Chemicals (PARC) through European Union’s Horizon Europe research and innovation programme (Grant Agreement No 101057014, and supported by the NIVA Computational Toxicology Program, NCTP (https://www.niva.no/en/featured-pages/nctp, grant. No. RCN-342628).
AI disclosure
Artificial intelligence (AI) tools were used to support literature prioritization, review and AOP-Wiki page preparation in this work. AOP-helpFinder was used for automated literature mining, and ChatGPT (OpenAI) was used as an auxiliary tool for title and abstract screening, extraction of study metadata, and identification of potential weight-of-evidence indicators. AI-assisted outputs were used only to organize and prioritize information and were verified against the original sources by the authors before inclusion. Additional AI assistance was used for formatting, copy-editing, citation cross-checking, and harmonization of the AOP-Wiki pages. All scientific interpretations, weight-of-evidence judgments, final wording, and conclusions were determined and approved by the authors, who take full responsibility for the content and integrity of the work.

Events in order:
1. Molecular initiating event: Increase, Reactive oxygen species [cellular level]
2. Key event: Increase, Oxidative Stress [molecular level]
3. Key event: Increase, Lipid peroxidation [molecular level]
4. Key event: Decrease, Coupling of oxidative phosphorylation [cellular level]
5. Key event: Decrease, Adenosine triphosphate pool [cellular level]
6. Key event: Increase, Cell injury/death [cellular level]
7. Adverse outcome: Decrease, Growth [individual level]

Causal links:
- Increase, Reactive oxygen species leads to Increase, Oxidative Stress (adjacent, evidence high, quantitative understanding moderate)
- Increase, Oxidative Stress leads to Increase, Lipid peroxidation (adjacent, evidence high, quantitative understanding moderate)
- Increase, Lipid peroxidation leads to Decrease, Coupling of oxidative phosphorylation (adjacent, evidence high, quantitative understanding moderate)
- Decrease, Coupling of oxidative phosphorylation leads to Decrease, Adenosine triphosphate pool (adjacent, evidence high, quantitative understanding high)
- Decrease, Adenosine triphosphate pool leads to Increase, Cell injury/death (adjacent, evidence high, quantitative understanding moderate)
- Increase, Cell injury/death leads to Decrease, Growth (adjacent, evidence high, quantitative understanding moderate)

Prototypical stressors: Ultraviolet B radiation; Hydrogen peroxide (CAS 7722-84-1); Paraquat (CAS 4685-14-7); tert-Butyl hydroperoxide (CAS 75-91-2); Heavy metals (cadmium, lead, copper, iron, nickel); Silver (CAS 7440-22-4); Silver nanoparticles; Ionizing Radiation

Taxa (evidence): humans (high), mammals (high), fish (high), crustaceans (moderate), green algae (high)
Life stages: All life stages (moderate)
Sex: Unspecific (moderate)

Background:
ROS are continuously formed during aerobic metabolism and can also be generated in response to environmental stressors. At controlled levels, ROS participate in redox signaling, whereas excessive ROS can disturb redox homeostasis and initiate oxidative stress (Schieber and Chandel, 2014; Sies et al., 2017). Lipid membranes are important targets of oxidative attack because phospholipids containing polyunsaturated fatty acids can undergo radical-driven peroxidation. Lipid peroxidation generates lipid hydroperoxides and secondary reactive aldehydes, including malondialdehyde and 4-hydroxy-2-nonenal, which can propagate oxidative injury and alter membrane-associated protein and organelle function (Ayala et al., 2014).
AOP 331 was developed to represent the lipid peroxidation and cell injury/death-driven linear route within the broader ROS-growth AOP network. This route was selected because lipid peroxidation is a well-established consequence of oxidative stress and because mitochondrial membranes are central determinants of OXPHOS coupling. Peroxidative modification of mitochondrial membrane lipids can alter membrane fluidity, proton leak, respiratory control, and mitochondrial membrane potential, providing a mechanistically coherent bridge from oxidative stress to impaired ATP production (Murphy, 2009; Nicholls and Ferguson, 2013; Ouillon et al., 2021). ATP depletion is a well-established contributor to loss of cell viability because cellular survival depends on ATP-dependent ion gradients, membrane repair, protein turnover, stress-response pathways, and the execution of regulated death processes. Depletion of ATP can shift cells from adaptive responses to injury and death, and severe ATP loss can affect the mode of cell death (Leist et al., 1997; Bonora et al., 2012).
The AOP was also developed to take advantage of existing AOP-Wiki modularity. The upstream oxidative stress context is associated with AOP 478, while the OXPHOS-to-ATP KER is associated with AOP 263 (AOP-Wiki, 2026a,b; OECD, 2022). The cell injury/death KE is a highly reusable AOP-Wiki KE and appears across several established AOPs. AOP 17 explicitly includes oxidative stress leading to cell injury/death and also includes several KERs involving cell injury/death and neuroinflammation (AOP-Wiki, 2026e). AOP 48 includes mitochondrial dysfunction leading to cell injury/death in an excitotoxicity context (AOP-Wiki, 2026g). AOP 38 uses cell injury and cell death as key early tissue-level consequences of protein alkylation leading to fibrosis (AOP-Wiki, 2026f). AOPs 12 and 13 also use cell injury/death in neurodegeneration and synaptogenesis-related contexts (AOP-Wiki, 2026c,d). These associations support the reuse of Event 55 as a generic, modular cellular KE downstream of multiple upstream stressors and upstream of multiple adverse outcomes.

Development strategy:
AOP 331 was developed using the principles described in OECD AOP guidance, including modular description of KEs and KERs, reuse of existing AOP-Wiki content where appropriate, evidence evaluation using biological plausibility, empirical support, essentiality, and quantitative understanding, and clear description of the biological domain of applicability (OECD, 2018, 2021). The aim was to assemble a focused linear pathway from reusable AOP-Wiki elements rather than to create an isolated de novo pathway. This is important because AOP 331 is one branch of the broader ROS-growth AOP network and because its KEs overlap with oxidative stress, mitochondrial dysfunction, cellular energy metabolism, cell injury/death, and growth-related AOPs.
Reuse of existing AOP-Wiki content was considered at the outset. AOP 478 was reviewed because it provides an AOP-Wiki precedent for oxidative stress as a central KE downstream of free radical generation and energy deposition. AOP 263 was reviewed because it provides an OECD-published downstream bioenergetics module in which decreased coupling of OXPHOS leads to decreased ATP pool and subsequently growth inhibition, although in AOP 263 the terminal cellular route proceeds through decreased cell proliferation rather than cell injury/death. AOPs 12, 13, 17, 38, and 48 were reviewed because they demonstrate repeated reuse of Event 55, 'Increase, Cell injury/death', across different biological contexts and provide support for treating cell injury/death as a modular KE that can connect distinct upstream mechanisms to downstream tissue or organism-level outcomes. AOP 296 was reviewed during development of the broader ROS-growth network to ensure that oxidative stress and macromolecular damage modules were harmonized with existing oxidative damage content, although AOP 331 specifically follows the lipid peroxidation and bioenergetic injury branch rather than the oxidative DNA damage branch.
The evidence base was assembled through an AI-human hybrid workflow. First, search terms were developed for each KE, including KE names, synonyms, endpoint names, assay terms, taxa, and representative stressors. AOP-helpFinder was used to search PubMed for co-occurrence between key events and related biological concepts, and the exported outputs included PMIDs, titles, abstracts, and matched KE terms (Carvaillo et al., 2019; Jornod et al., 2022). The exported records were subjected to overlap analysis to remove redundant hits and to filter taxa-related or clearly irrelevant literature.
Second, ChatGPT (OpenAI, San Francisco, CA, USA)-assisted screening was used as an auxiliary prioritization step. The LLM was used to pre-screen titles and abstracts, extract study metadata including stressor, species, biological system, dose or concentration, and exposure time, identify evidence types such as biological plausibility, empirical support, and essentiality, and flag weight-of-evidence indicators such as dose-response concordance, temporal concordance, incidence concordance, and intervention evidence. The LLM output was used to classify studies as high relevance, medium relevance, or low/not relevant. High-relevance studies were retrieved for full-text review, medium-relevance studies were reserved as supporting evidence, and low-relevance studies were documented as low priority or excluded.
Third, full-text review and expert curation were used to verify all evidence before inclusion in the AOP. LLM-assisted full-text review was used only to organize candidate evidence; all extracted information was checked manually against the original text. Expert review was then used to populate KER evidence tables with methods, endpoints, results, weight-of-evidence category, and references. Final weight-of-evidence evaluation was performed by expert judgment using biological plausibility, empirical support, essentiality, quantitative understanding, and identification of evidence gaps. Thus, the development process combined text-mining and AI-assisted evidence handling with human expert verification and final decision-making.
In parallel with this workflow, targeted searches were conducted to fill specific evidence gaps for ROS, oxidative stress, lipid peroxidation, mitochondrial membrane potential, OXPHOS coupling, ATP depletion, cytotoxicity, cell death, and growth inhibition. Studies were prioritized when they measured two or more KEs in the same biological system, reported dose or concentration and exposure time, or provided evidence relevant to dose-response, temporal, or incidence concordance. Mechanistic reviews and OECD reports were used primarily to support biological plausibility, while primary experimental studies were used to support empirical concordance wherever possible.

Regulatory relevance (Decrease, Growth):
Growth is a regulatory relevant chronic toxicity endpoint for almost all organisms. Multiple OECD test guidelines have included growth either as a main endpoint of concern, or as an additional endpoint to be considered in the toxicity assessments. Relevant test guidelines include, but not only limited to:
-Test No. 201: Freshwater Alga and Cyanobacteria, Growth Inhibition Test
-Test No. 208: Terrestrial Plant Test: Seedling Emergence and Seedling Growth Test
-Test No. 211: Daphnia magna Reproduction Test
-Test No. 212: Fish, Short-term Toxicity Test on Embryo and Sac-Fry Stages
-Test No. 215: Fish, Juvenile Growth Test
-Test No. 221: Lemna sp. Growth Inhibition Test
-Test No. 228: Determination of Developmental Toxicity to Dipteran Dung Flies (Scathophaga stercoraria L. (Scathophagidae), Musca autumnalis De Geer (Muscidae))
-Test No. 241: The Larval Amphibian Growth and Development Assay (LAGDA)
-Test No. 407: Repeated Dose 28-day Oral Toxicity Study in Rodents
-Test No. 408: Repeated Dose 90-Day Oral Toxicity Study in Rodents
-Test No. 416: Two-Generation Reproduction Toxicity
-Test No. 422: Combined Repeated Dose Toxicity Study with the Reproduction/Developmental Toxicity Screening Test
-Test No. 443: Extended One-Generation Reproductive Toxicity Study
-Test No. 453: Combined Chronic Toxicity/Carcinogenicity Studies

Overall assessment:
The overall weight of evidence supporting AOP 331 is considered moderate. Biological plausibility is high for all six KERs in the pathway. The upstream oxidative stress, lipid peroxidation, and OXPHOS uncoupling sequence follows a well-established mechanistic logic, and the connection from ATP depletion to cell injury/death is supported by the fundamental dependence of cellular survival on adequate energy supply. The cell injury/death-to-growth relationship is reinforced by the broad reuse of Event 55 (Increase, Cell injury/death) as a modular KE across endorsed AOPs 12, 13, 17, 38, and 48 (AOP-Wiki, 2026a-e). The OXPHOS-to-ATP module is directly associated with OECD-endorsed AOP 263 and contributes high biological plausibility and strong quantitative understanding for this segment (OECD, 2022; Song and Villeneuve, 2021). Empirical support is high for the ROS-to-oxidative-stress and oxidative-stress-to-lipid-peroxidation relationships, moderate for the lipid-peroxidation-to-OXPHOS link, and moderate to high for the ATP-depletion-to-cell-death and OXPHOS-to-ATP relationships. The cell death-to-growth relationship has moderate empirical support, as direct concurrent measurement of cell injury/death and organismal growth is less common across the available literature. Essentiality is rated moderate to high overall, with the strongest direct evidence for the AOP 263 bioenergetics segment. Quantitative understanding is highest for the OXPHOS-to-ATP KER and low to moderate elsewhere. The main uncertainties are the quantitative thresholds governing the lipid-peroxidation-to-OXPHOS transition, the severity-dependent mode of cell death triggered by ATP depletion, and the extent to which cell injury/death versus reduced proliferation drives growth impairment in specific biological contexts. AOP 331 is most appropriate for mechanistic interpretation of cytotoxic growth impairment caused by oxidative lipid damage, IATA development, and chemical prioritisation (OECD, 2018; Becker et al., 2015).

Domain of applicability:
The domain of applicability for AOP 331 is broad across aerobic eukaryotic organisms in which ROS generation, oxidative stress responses, lipid peroxidation, mitochondrial oxidative phosphorylation, ATP-dependent homeostasis, cell injury/death, and growth are biologically relevant. The AOP is most applicable to taxa and life stages in which growth depends strongly on maintenance of viable cell number, tissue condition, and mitochondrial energy supply. This includes algae, aquatic invertebrates, fish embryos and juveniles, mollusks, and mammalian or human cell systems.
The stressor domain includes direct ROS generators, redox-cycling chemicals, metals, nanoparticles, mitochondrial toxicants, hypoxia-reoxygenation, and radiation. Because the MIE is defined operationally as increased ROS rather than as a chemical-specific molecular interaction, AOP 331 should be applied to stressors for which evidence supports increased ROS or oxidative stress and downstream concordance with lipid peroxidation, mitochondrial impairment, ATP depletion, cell injury/death, and decreased growth. Environmental factors such as oxygen availability, temperature, lipid composition, diet, nutrient status, and antioxidant capacity may modulate the pathway.

Essentiality of the key events:
Essentiality is evaluated for the overall AOP based on whether preventing or modifying upstream KEs changes downstream KEs or the AO. Direct essentiality evidence is strongest for the OXPHOS to ATP relationship and for ATP dependence of cell viability. Essentiality for lipid peroxidation is biologically plausible and supported by intervention and association studies, but direct experiments showing that blocking lipid peroxidation prevents all downstream events are less common.
Key event | Essentiality | Rationale | Experimental manipulation evidence (KE knock-out / inhibition / rescue) | Uncertainties
Event 1115: Reactive oxygen species, increased | Moderate | ROS scavenging and antioxidant interventions frequently attenuate oxidative stress and downstream lipid peroxidation in oxidative stress models (Schieber and Chandel, 2014; Sies et al., 2017). | Indirect (stop/attenuation): antioxidant and ROS-scavenger pre-treatment reduces oxidative stress and downstream damage across oxidative-stress models (Schieber and Chandel, 2014; Sies et al., 2017). No selective single-source ROS knock-out is available. | ROS also participate in normal signaling; increased ROS does not always progress to adversity if compensation occurs.
Event 1392: Oxidative stress, increased | Moderate to high | Oxidative stress is required for lipid peroxidation when oxidant production exceeds antioxidant buffering. AOP 478 and AOP 17 support oxidative stress as a central KE downstream of free radical generation or decreased protection against oxidative stress (AOP-Wiki, 2026a,e). | Indirect: modulation of antioxidant capacity alters progression to oxidative macromolecular damage; oxidative stress is the curated hub KE in endorsed AOP 478 (AOP-Wiki, 2026a; Carrothers et al., 2025). | Oxidative stress is measured using several indirect biomarkers that may not be equivalent across systems.
Event 1445: Lipid peroxidation, increased | Moderate | Lipid peroxidation can alter membrane properties and generate reactive aldehydes that affect mitochondrial function (Ayala et al., 2014). Dietary PUFA studies in Daphnia show higher lipid peroxidation with lower mitochondrial membrane potential (Moore et al., 2023). | Indirect: antioxidant intervention attenuates lipid peroxidation in oxidative-stress models; direct block-and-rescue isolating LPO from other oxidative damage is uncommon (Murphy, 2009; Ouillon et al., 2021). | Direct blocking experiments are limited; lipid peroxidation may be both a cause and consequence of mitochondrial dysfunction.
Event 1446: Coupling of OXPHOS, decreased | High | The KER from decreased OXPHOS coupling to ATP depletion is associated with AOP 263, where restoration or removal of uncoupling supports a causal role for impaired coupling in ATP depletion (AOP-Wiki, 2026b; OECD, 2022; Song and Villeneuve, 2021). | Direct (rescue): removal of uncouplers or restoration of coupling recovers mitochondrial membrane potential and ATP in the endorsed AOP 263 module (AOP-Wiki, 2026b; OECD, 2022; Song and Villeneuve, 2021). | Mild uncoupling can sometimes reduce ROS generation and may be adaptive; severity and duration determine adversity.
Event 1771: ATP pool, decreased | High | ATP is required for maintenance of ion gradients, membrane repair, cellular stress responses, and execution of regulated cell death pathways. Severe ATP depletion is a well-established determinant of cell injury/death mode and severity (Leist et al., 1997; Bonora et al., 2012). | Indirect: ATP-restoration experiments reduce downstream injury/proliferation deficits; central KE in endorsed AOP 263 (Leist et al., 1997; Nicotera et al., 1998; OECD, 2022). | Compensatory glycolysis can buffer ATP depletion; total ATP may reflect changing cell number in some assays.
Event 55: Cell injury/death, increased | Moderate | Cell injury/death is a shared AOP-Wiki KE used in AOPs 12, 13, 17, 38, and 48. Loss of viable cells provides a plausible and broadly supported mechanism for reduced tissue or organismal growth (AOP-Wiki, 2026c-g). | Indirect: ATP restoration/maintenance reduces injury in some systems, indicating energy-status dependence (Leist et al., 1997; Nicotera et al., 1998); widely reused modular KE (AOPs 12, 13, 17, 38, 48). | Growth can also decrease through reduced proliferation, altered cell size, endocrine disruption, or energy allocation without overt cell death.
Event 1521: Growth, decreased (AO) | Not applicable (AO) | Growth is the adverse outcome and is regulatory relevant across algae, aquatic invertebrate, fish, amphibian, and plant test systems. AOP 263 provides precedent for using decreased growth as an AO in a mitochondrial bioenergetics AOP (OECD, 2022; Song and Villeneuve, 2021). | As the adverse outcome, essentiality is assessed for upstream KEs; AOP 263 provides precedent for decreased growth as an AO downstream of these modules (OECD, 2022; Song and Villeneuve, 2021). | Growth is integrative and can arise through multiple interacting mechanisms.

Weight of evidence:
Evidence assessment is organized by KER. Calls follow OECD weight-of-evidence considerations for biological plausibility, empirical support, and quantitative understanding (OECD, 2018, 2021).
Biological plausibility of KERs
KER | Biological plausibility call | Rationale
Relationship 2009: ROS increase leads to oxidative stress increase | High | Oxidative stress reflects an imbalance between oxidant production and antioxidant capacity, and ROS are primary oxidant species in cellular redox biology (Schieber and Chandel, 2014; Sies et al., 2017). AOP 478 supports oxidative stress downstream of free radical generation (AOP-Wiki, 2026a).
Relationship 3116: oxidative stress increase leads to lipid peroxidation increase | High | ROS can initiate peroxidation of polyunsaturated fatty acids in membranes, generating lipid hydroperoxides and reactive aldehydes such as MDA and 4-HNE (Ayala et al., 2014; Sies et al., 2017).
Relationship 1599: lipid peroxidation increase leads to decreased coupling of OXPHOS | High | Mitochondrial coupling depends on inner mitochondrial membrane integrity. Lipid peroxidation can disrupt membrane properties, promote proton leak, alter membrane potential, and impair respiratory control (Murphy, 2009; Nicholls and Ferguson, 2013; Ouillon et al., 2021).
Relationship 2203: decreased coupling of OXPHOS leads to decreased ATP pool | High | This relationship is associated with AOP 263. OXPHOS coupling is a major determinant of ATP production in aerobic eukaryotic cells; reduced coupling lowers ATP synthesis efficiency (AOP-Wiki, 2026b; OECD, 2022; Song and Villeneuve, 2021).
Relationship 2768: decreased ATP pool leads to increased cell injury/death | High | ATP is required for survival, ion homeostasis, membrane repair, and regulated death processes. Severe ATP depletion can switch cellular outcomes toward necrosis or irreversible injury, while less severe depletion may permit apoptosis (Leist et al., 1997; Bonora et al., 2012).
Relationship 2767: increased cell injury/death leads to decreased growth | High | Growth depends on viable cell number, tissue integrity, and biomass accumulation. Increased cell death or injury reduces the cellular basis for growth and can impair tissue or organismal development (Conlon and Raff, 1999). Cell injury/death is reused across AOPs 12, 13, 17, 38, and 48 (AOP-Wiki, 2026c-g).
Empirical support for KERs
KER | Empirical support call | Rationale | Inconsistencies or evidence gaps
Relationship 2009: ROS increase leads to oxidative stress increase | High | Paraquat increased ROS and antioxidant enzyme responses in Chlorella vulgaris (Qian et al., 2009), and paraquat induced oxidative stress responses in Daphnia magna (Barata et al., 2005). AOP 478 reports extensive evidence linking free radical generation/energy deposition to oxidative stress (AOP-Wiki, 2026a). | ROS is often transient and measured indirectly; oxidative stress biomarkers vary across assays and taxa.
Relationship 3116: oxidative stress increase leads to lipid peroxidation increase | High | Copper increased antioxidant enzyme activity and MDA/TBARS in freshwater green microalgae (Knauert and Knauer, 2008). Paraquat induced lipid peroxidation in algae and Daphnia (Barata et al., 2005; Esperanza et al., 2015; Qian et al., 2009). Gamma radiation in Lemna minor induced a sequential oxidative stress to lipid peroxidation response upstream of mitochondrial membrane potential loss and cell death (Xie et al., 2019; Xie et al., 2022). | MDA/TBARS endpoints can lack specificity; lipid peroxidation and antioxidant responses may have different time courses.
Relationship 1599: lipid peroxidation increase leads to decreased coupling of OXPHOS | Moderate | Dietary PUFA manipulation in Daphnia showed higher lipid peroxidation associated with lower mitochondrial membrane potential (Moore et al., 2023). Cyclic hypoxia in Mya arenaria increased proton leak and reduced OXPHOS coupling efficiency, consistent with oxidative membrane damage effects on mitochondrial coupling (Ouillon et al., 2021). In Lemna minor, lipid peroxidation preceded mitochondrial membrane potential reduction under gamma radiation and 3,5-dichlorophenol exposure, supporting this link in an aquatic primary producer (Xie et al., 2018; Xie et al., 2019). | Direct studies measuring lipid peroxidation and OXPHOS coupling in the same exposure series are limited; mitochondrial dysfunction can also drive lipid peroxidation.
Relationship 2203: decreased coupling of OXPHOS leads to decreased ATP pool | High | AOP 263 reports strong evidence for this KER (AOP-Wiki, 2026b; OECD, 2022; Song and Villeneuve, 2021). Cadmium exposure in oysters reduced state 3 respiration and affected mitochondrial bioenergetics (Sokolova et al., 2005). | Compensatory glycolysis and altered metabolic demand can obscure total ATP changes.
Relationship 2768: decreased ATP pool leads to increased cell injury/death | Moderate to high | ATP depletion and cell death are linked in multiple cell systems. Intracellular ATP concentration influences the decision between apoptosis and necrosis (Leist et al., 1997). Calcium electroporation caused dose-dependent ATP depletion and cancer cell death (Hansen et al., 2015). | ATP assays may reflect both energy state and cell number; direct temporal separation of ATP depletion from cell death is needed.
Relationship 2767: increased cell injury/death leads to decreased growth | Moderate | In Daphnia, toxicant-induced physiological energy disruption and cell/tissue injury are associated with growth reduction (Knops et al., 2001). In bivalves, cadmium and temperature interactions caused cellular energy disruption, mortality, and reduced condition/growth-related outcomes (Cherkasov et al., 2006). Methanol-exposed mouse embryos showed growth reduction and elevated cell death (Abbott et al., 1995). | Growth can be reduced by mechanisms other than cell death; direct dose/time concordance between cell death and growth is not always measured.
Inconsistencies and uncertainties
The main uncertainty for AOP 331 is the quantitative strength and directionality of the lipid peroxidation to OXPHOS coupling relationship. Lipid peroxidation can impair mitochondrial membranes, but mitochondrial dysfunction can also enhance ROS generation and thereby increase lipid peroxidation. AOP 331 represents one biologically plausible and empirically supported direction within a broader feedback-prone network. Another uncertainty is that ATP depletion can lead to different cellular outcomes depending on severity and duration; moderate depletion may reduce proliferation or activate adaptive stress responses, whereas severe depletion promotes cell injury/death. Finally, growth is a multifactorial endpoint. Increased cell injury/death is an important contributor to impaired growth, but decreased growth can also arise through reduced proliferation, altered cell size, altered energy allocation, endocrine signaling, or developmental delay without overt cell death.

Known modulating factors:
Modulating factor | Influence or outcome | KER(s) involved
Antioxidant capacity and redox buffering | Higher antioxidant capacity reduces oxidative stress and lipid peroxidation; depletion or inhibition increases progression probability (Sies et al., 2017). | 2009, 3116
Membrane lipid composition and PUFA content | High PUFA content increases susceptibility to lipid peroxidation and may increase effects on membrane potential and mitochondrial coupling (Ayala et al., 2014; Moore et al., 2023). | 3116, 1599
Mitochondrial density and metabolic demand | Cells or taxa with high mitochondrial demand may be more susceptible to OXPHOS impairment, ATP depletion, and death (Murphy, 2009; Nicholls and Ferguson, 2013). | 1599, 2203, 2768
Oxygen availability and hypoxia-reoxygenation | Fluctuating oxygen can increase ROS production, proton leak, mitochondrial impairment, and cell injury (Ouillon et al., 2021). | 2009, 3116, 1599
Temperature | Temperature modifies membrane properties, oxygen demand, ROS production, mitochondrial performance, and growth. | Multiple
Compensatory energy metabolism | Glycolysis and other ATP-generating pathways can buffer ATP depletion and delay injury/death. | 2203, 2768
Life stage and growth rate | Rapidly growing or developing systems may be more sensitive to cell injury and loss of viable cell mass. | 2768, 2767

Quantitative considerations:
Quantitative understanding varies across the AOP. The relationship between OXPHOS coupling and ATP production has the strongest quantitative foundation, while the relationships linking oxidative stress to lipid peroxidation and cell injury/death to organismal growth are more often qualitative or semi-quantitative.
KER | Quantitative understanding call | Rationale
2009: ROS increase to oxidative stress increase | Low to moderate | ROS measurements are reactive, transient, and assay-dependent. Quantitative relationships can be defined within a specific assay, but generalizable prediction across taxa and stressors remains limited (Sies et al., 2017).
3116: oxidative stress increase to lipid peroxidation increase | Low to moderate | Dose-response relationships are reported for oxidative stress markers and lipid peroxidation, but lipid composition and assay differences strongly affect response magnitude (Ayala et al., 2014; Knauert and Knauer, 2008).
1599: lipid peroxidation increase to decreased OXPHOS coupling | Low to moderate | Quantitative associations exist between lipid peroxidation and mitochondrial membrane potential or coupling efficiency, but broadly generalizable models are not established (Moore et al., 2023; Ouillon et al., 2021).
2203: decreased OXPHOS coupling to decreased ATP pool | High | AOP 263 reports strong quantitative understanding, supported by bioenergetic theory and models linking mitochondrial coupling and ATP production (AOP-Wiki, 2026b; OECD, 2022; Song and Villeneuve, 2021).
2768: decreased ATP pool to increased cell injury/death | Moderate | ATP thresholds influence the type and severity of cell death, and quantitative relationships are reported in defined systems, but thresholds vary by cell type and exposure condition (Leist et al., 1997; Hansen et al., 2015).
2767: increased cell injury/death to decreased growth | Low to moderate | Quantitative linkage between cell loss and organismal growth is plausible and can be modeled in defined systems, but empirical cross-taxa response-response relationships remain limited (Conlon and Raff, 1999).
BMD/POD-anchored concordance
The following benchmark-dose/point-of-departure (BMD/POD) concordance table anchors AOP 331 to quantitative cross-KE ordering, in line with Handbook section 4C. The multiomics point-of-departure (moPOD) dataset for gamma-irradiated Daphnia magna (Song et al., 2023) provides POD magnitudes for increased ROS, decreased ATP, decreased OXPHOS coupling, and cell death, demonstrating the expected upstream-to-downstream POD ordering (more sensitive PODs upstream). The moPOD is presented as POD magnitude evidence, not as a causal re-ordering of KEs. The Lemna minor EDR50 range provides a whole-pathway apical anchor in an aquatic primary producer.
Key event (functional category) | POD metric | POD value (mGy/h) | POD ordering | Source
KE 1115: ROS, increased (mROS) | moPOD (multiomics POD) | 0.4 | 1 (most sensitive) | Song et al., 2023
KE 1771: ATP pool, decreased | moPOD | 2.5 | 2 | Song et al., 2023
KE 1446: OXPHOS coupling, decreased (UPS/OXPHOS module) | moPOD | 42.3 | 3 | Song et al., 2023
KE 55: Cell injury/death (apoptosis) | moPOD | 42.3 | 3 (least sensitive) | Song et al., 2023
Upstream KE chain → growth (Lemna minor, gamma) | EDR50 (growth) | 31.5–54.8 (mGy/h) | whole-pathway apical | Xie et al., 2018, 2019, 2022

Potential applications:
AOP 331 can support mechanistic interpretation of growth impairment caused by oxidative stressors that induce lipid peroxidation, mitochondrial bioenergetic dysfunction, ATP depletion, and cell injury/death. The AOP is particularly relevant for hazard identification and chemical prioritization when evidence indicates increased ROS or oxidative stress together with lipid peroxidation, mitochondrial membrane potential changes, reduced respiratory control, ATP depletion, cytotoxicity, or growth inhibition. The AOP may also support IATA development by linking upstream NAM endpoints, such as ROS assays, lipid peroxidation markers, mitochondrial membrane potential, oxygen consumption rate, ATP content, cytotoxicity assays, and organismal growth measurements.
AOP 331 can support chemical grouping and read-across for stressors that share evidence of oxidative lipid damage, mitochondrial bioenergetic impairment, and ATP-associated cell injury. Because oxidative stress and lipid peroxidation are not chemical-specific, this AOP should not be used as a stand-alone basis for regulatory decisions. Instead, it should be applied as part of a weight-of-evidence framework that considers stressor mode of action, exposure context, assay specificity, taxonomic relevance, and concordance across multiple KEs. The AOP also highlights method-development needs, particularly standardized assays for lipid peroxidation, OXPHOS coupling, ATP depletion, and cell injury/death endpoints that can be connected quantitatively to apical growth outcomes.

References:
Abbott BD, Harris MW, Birnbaum LS. 1995. Cell death in rat and mouse embryos exposed to methanol in whole embryo culture: evaluation of the role of the p53 tumor suppressor gene. Teratogenesis, Carcinogenesis, and Mutagenesis 15:147-169.
AOP-Wiki. 2026a. AOP 478: Deposition of energy leading to occurrence of cataracts. Collaborative Adverse Outcome Pathway Wiki. Available from: https://aopwiki.org/aops/478.
AOP-Wiki. 2026b. AOP 263: Uncoupling of oxidative phosphorylation leading to growth inhibition via decreased cell proliferation. Collaborative Adverse Outcome Pathway Wiki. Available from: https://aopwiki.org/aops/263.
AOP-Wiki. 2026c. AOP 12: Chronic binding of antagonist to N-methyl-D-aspartate receptors during brain development induces impairment of learning and memory abilities. Collaborative Adverse Outcome Pathway Wiki. Available from: https://aopwiki.org/aops/12.
AOP-Wiki. 2026d. AOP 13: Chronic binding of antagonist to N-methyl-D-aspartate receptors during brain development induces impairment of learning and memory abilities. Collaborative Adverse Outcome Pathway Wiki. Available from: https://aopwiki.org/aops/13.
AOP-Wiki. 2026e. AOP 17: Binding of electrophilic chemicals to SH/seleno-proteins involved in protection against oxidative stress leading to impairment of learning and memory. Collaborative Adverse Outcome Pathway Wiki. Available from: https://aopwiki.org/aops/17.
AOP-Wiki. 2026f. AOP 38: Protein alkylation leading to liver fibrosis. Collaborative Adverse Outcome Pathway Wiki. Available from: https://aopwiki.org/aops/38.
AOP-Wiki. 2026g. AOP 48: Binding of agonists to ionotropic glutamate receptors in adult brain causes excitotoxicity that mediates neuronal cell death, contributing to learning and memory impairment. Collaborative Adverse Outcome Pathway Wiki. Available from: https://aopwiki.org/aops/48.
AOP-Wiki. 2026h. AOP 296: Oxidative DNA damage leading to chromosomal aberrations and mutations. Collaborative Adverse Outcome Pathway Wiki. Available from: https://aopwiki.org/aops/296.
Ayala A, Munoz MF, Arguelles S. 2014. Lipid peroxidation: production, metabolism, and signaling mechanisms of malondialdehyde and 4-hydroxy-2-nonenal. Oxidative Medicine and Cellular Longevity 2014:360438.
Barata C, Varo I, Navarro JC, Arun S, Porte C. 2005. Antioxidant enzyme activities and lipid peroxidation in the freshwater cladoceran Daphnia magna exposed to redox cycling compounds. Comparative Biochemistry and Physiology Part C: Toxicology & Pharmacology 140:175-186.
Bonora M, Bononi A, De Marchi E, Giorgi C, Lebiedzinska M, Marchi S, Patergnani S, Rimessi A, Suski JM, Wojtala A, Wieckowski MR, Kroemer G, Galluzzi L, Pinton P. 2012. Role of the c subunit of the FO ATP synthase in mitochondrial permeability transition. Cell Cycle 12:674-683.
Carvaillo JC, Barouki R, Coumoul X, Audouze K. 2019. Linking bisphenol S to adverse outcome pathways using a combined text mining and systems biology approach. Environmental Health Perspectives 127:047005.
Cherkasov AS, Biswas PK, Ridings DM, Ringwood AH, Sokolova IM. 2006. Effects of acclimation temperature and cadmium exposure on cellular energy budgets in the marine mollusk Crassostrea virginica: linking cellular and mitochondrial responses. Journal of Experimental Biology 209:1274-1284.
Conlon I, Raff M. 1999. Size control in animal development. Cell 96:235-244.
Esperanza M, Cid A, Herrero C, Rioboo C. 2015. Acute effects of a prooxidant herbicide on the microalga Chlamydomonas reinhardtii: screening cytotoxicity and genotoxicity endpoints. Aquatic Toxicology 165:210-221.
Hansen EL, Sozer EB, Romeo S, Frandsen SK, Vernier PT, Gehl J. 2015. Dose-dependent ATP depletion and cancer cell death following calcium electroporation, relative effect of calcium concentration and electric field strength. PLoS ONE 10:e0122973.
Jornod F, Jaylet T, Blaha L, Sarigiannis D, Tamisier L, Audouze K. 2022. AOP-helpFinder webserver: a tool for comprehensive analysis of the literature to support adverse outcome pathways development. Bioinformatics 38:1173-1175.
Knauert S, Knauer K. 2008. The role of reactive oxygen species in copper toxicity to two freshwater green microalgae. Journal of Phycology 44:311-321.
Knops M, Altenburger R, Segner H. 2001. Alterations of physiological energetics, growth and reproduction of Daphnia magna under toxicant stress. Aquatic Toxicology 53:79-90.
Leist M, Single B, Castoldi AF, Kuhnle S, Nicotera P. 1997. Intracellular adenosine triphosphate concentration: a switch in the decision between apoptosis and necrosis. Journal of Experimental Medicine 185:1481-1486.
Moore TD, Martin-Creuzburg D, Yampolsky LY. 2023. Diet effects on longevity, heat tolerance, lipid peroxidation and mitochondrial membrane potential in Daphnia. Oecologia 202:151-163.
Murphy MP. 2009. How mitochondria produce reactive oxygen species. Biochemical Journal 417:1-13.
Nicholls DG, Ferguson SJ. 2013. Bioenergetics 4. London: Academic Press.
Nicotera P, Leist M, Ferrando-May E. 1998. Intracellular ATP, a switch in the decision between apoptosis and necrosis. Toxicology Letters 102-103:139-142. https://doi.org/10.1016/S0378-4274(98)00298-7
OECD. 2018. Users' handbook supplement to the guidance document for developing and assessing adverse outcome pathways. OECD Series on Adverse Outcome Pathways No. 1. Paris: OECD Publishing.
OECD. 2021. Guidance document for the scientific review of adverse outcome pathways. OECD Series on Testing and Assessment No. 344. Paris: OECD Publishing.
OECD. 2022. Uncoupling of oxidative phosphorylation leading to growth inhibition via decreased cell proliferation. OECD Series on Adverse Outcome Pathways No. 28. Paris: OECD Publishing.
Ouillon N, Sokolov EP, Otto S, Rehder G, Sokolova IM. 2021. Effects of variable oxygen regimes on mitochondrial bioenergetics and reactive oxygen species production in a marine bivalve, Mya arenaria. Journal of Experimental Biology 224:jeb237156.
Qian H, Chen W, Sun L, Jin Y, Liu W, Fu Z. 2009. Inhibitory effects of paraquat on photosynthesis and the response to oxidative stress in Chlorella vulgaris. Ecotoxicology 18:537-543.
Schieber M, Chandel NS. 2014. ROS function in redox signaling and oxidative stress. Current Biology 24:R453-R462.
Sies H, Berndt C, Jones DP. 2017. Oxidative stress. Annual Review of Biochemistry 86:715-748.
Sokolova IM, Sokolov EP, Ponnappa KM. 2005. Cadmium exposure affects mitochondrial bioenergetics and gene expression of key mitochondrial proteins in the eastern oyster Crassostrea virginica Gmelin (Bivalvia: Ostreidae). Aquatic Toxicology 73:242-255.
Song Y, Villeneuve DL. 2021. Uncoupling of oxidative phosphorylation leading to growth inhibition via decreased cell proliferation. Environmental Toxicology and Chemistry 40:2951-2963.
Xie L, Gomes T, Solhaug KA, Song Y, Tollefsen KE. 2018. Linking mode of action of the model respiratory and photosynthesis uncoupler 3,5-dichlorophenol to adverse outcomes in Lemna minor. Aquatic Toxicology 197:98-108. https://doi.org/10.1016/j.aquatox.2018.02.005
Xie L, Solhaug KA, Song Y, Brede DA, Lind OC, Salbu B, Tollefsen KE. 2019. Modes of action and adverse effects of gamma radiation in an aquatic macrophyte Lemna minor. Science of the Total Environment 680:23-34. https://doi.org/10.1016/j.scitotenv.2019.05.016
Xie L, Song Y, Petersen K, Solhaug KA, Lind OC, Brede DA, Salbu B, Tollefsen KE. 2022. Ultraviolet B modulates gamma radiation-induced stress responses in Lemna minor at multiple levels of biological organisation. Science of the Total Environment 846:157457. https://doi.org/10.1016/j.scitotenv.2022.157457